Regulon: PaaR regulon
Organism: Mycobacterium abscessus ATCC 19977
Source: RegPrecise 3
Regulator type: Transcription factor
Regulation mode: repressor
Size: 13 genes in 4 operons
Method: comparative genomics reconstruction; positions are relative to the first gene's start codon
Biological process: Phenylacetic acid degradation
Effector: Phenylacetyl-CoA
Regulator family: TetR
Regulator locus tag: MAB_0901c
Regulog: PaaR - Mycobacteriaceae

Regulated operons:
Operon paaR
  Sites: AATAACCGATCGTTCGGTCGGT at -92 (score 6.2); ACCGATCGTTCGGTCGGTTGTC at -88 (score 4.7)
  paaR (MAB_0901c): Transcriptional regulator of phenylacetic acid degradation, TetR family
Operon paaJ-paaF-paaH-paaG
  Sites: GACAACCGACCGAACGATCGGT at -48 (score 4.7); ACCGACCGAACGATCGGTTATT at -44 (score 6.2)
  paaJ (MAB_0902): Beta-ketoadipyl CoA thiolase (EC 2.3.1.-)
  paaF (MAB_0903): Enoyl-CoA hydratase (EC 4.2.1.17)
  paaH (MAB_0904): 3-hydroxybutyryl-CoA dehydrogenase (EC 1.1.1.157)
  paaG (MAB_0905): Enoyl-CoA hydratase (EC 4.2.1.17)
Operon paaZ-ethD
  Sites: ACTGACCGTTCGGTCGGCCACA at -108 (score 4.9); ACCGAACGAATGGACGGTTGGT at -35 (score 5.4)
  paaZ (MAB_0900c): Aldehyde dehydrogenase (EC 1.2.1.3), PaaZ
  ethD (MAB_0899c): Possible ethyl tert-butyl ether degradation protein EthD
Operon paaA-paaB-paaC-paaD-paaE-paaK
  Sites: AATAACCGAACATTCGGTCGGT at -37 (score 6.1); ACCGAACATTCGGTCGGTAATC at -33 (score 4.5)
  paaA (MAB_0906): Phenylacetate-CoA oxygenase, PaaA subunit
  paaB (MAB_0907): Phenylacetate-CoA oxygenase, PaaB subunit
  paaC (MAB_0908): Phenylacetate-CoA oxygenase, PaaC subunit
  paaD (MAB_0909): Phenylacetate-CoA oxygenase, PaaD subunit
  paaE (MAB_0910): Probable phenylacetic acid degradation NADH oxidoreductase paaE (EC 1.-.-.-)
  paaK (MAB_0911): Phenylacetate-coenzyme A ligase (EC 6.2.1.30)
